EPAS1 (endothelial PAS domain protein 1)
Homo sapiens, TRRUST v2

Content: regulatory links found by sentence-based text mining and checked by hand

Activated targets (8):
- SERPINE1 (serpin family E member 1): PMID 15039136
- MMP14 (matrix metallopeptidase 14): PMID 15592504
- MSC (musculin): PMID 21081659
- CCR7 (C-C motif chemokine receptor 7): PMID 19305150
- VEGFA (vascular endothelial growth factor A): PMID 11301389, 11751212, 16900513, 19080330, 15156561, 16920734
- FLT1 (fms related receptor tyrosine kinase 1): PMID 15192019, 19616846
- CA9 (carbonic anhydrase 9): PMID 12171890
- COL10A1 (collagen type X alpha 1 chain): PMID 20495570

Targets, direction not stated (2):
- PTPRZ1 (protein tyrosine phosphatase receptor type Z1): PMID 20224786
- USF2 (upstream transcription factor 2, c-fos interacting): PMID 23991099
